Organism: Homo sapiens

Regulation collected from pathway and interaction resources:
- PCSK9 (Proprotein convertase subtilisin/kexin type 9) inhibits (majority of sources) or activates [this gene product] [CellTalkDB, Cellinker, DIP, HINT, HPRD, IntAct, KEGG, KEGG-MEDICUS, Lit-BM-17, Reactome, Wang; PMID 18250299, 29209441, 18753623, 19001363, 19224862, 22081141, 24440079, 17435765, 23085658, 25613181]
- APOE (Apolipoprotein E) activates [this gene product] [CellTalkDB, EMBRACE, Fantom5, HINT, HPMR, HPRD, ICELLNET, IntAct, Lit-BM-17, Ramilowski2015, Reactome, STRING, Wang, connectomeDB2020, iTALK; PMID 11327878, 12036960, 12036962, 15840700, 31677479, 20030366, 24447298, 12]
- APOB (Apolipoprotein B-100) activates [this gene product] [CellTalkDB, EMBRACE, Fantom5, HPMR, HPRD, ICELLNET, KEGG, KEGG-MEDICUS, Lit-BM-17, Ramilowski2015, Reactome, SIGNOR, STRING, Wang, connectomeDB2020, iTALK; PMID 1132787812031600, 11327878, 12031600, 15840700, 24447298, 12, 11986215]
- MYLIP (E3 ubiquitin-protein ligase MYLIP) inhibits [this gene product] [BioGRID, HINT, KEGG, SIGNOR; PMID 23382078, 26666640, 21685362, 21734303, 32727844, 30896554]
- LRPAP1 (Alpha-2-macroglobulin receptor-associated protein) acts on [this gene product] [BioGRID, CellTalkDB, Cellinker, EMBRACE, Fantom5, HINT, HPRD, ICELLNET, IntAct, Ramilowski2015, connectomeDB2020, iTALK; PMID 7822276, 16630895, 20030366, 33961781]
- PF4 (Platelet factor 4) activates [this gene product] [CellTalkDB, EMBRACE, Fantom5, HPMR, HPRD, Ramilowski2015, STRING, Wang, connectomeDB2020, iTALK; PMID 1198621511986210, 11986215]
- ACTR2 (Actin-related protein 2) acts on [this gene product] [CellTalkDB, Reactome; PMID 32196115]
- APOA1 (Apolipoprotein A-I) acts on [this gene product] [CellTalkDB, Reactome; PMID 16150825]
- APOA2 (Apolipoprotein A-II) acts on [this gene product] [CellTalkDB, Reactome; PMID 32196115]
- APOA4 (Apolipoprotein A-IV) acts on [this gene product] [CellTalkDB, Reactome; PMID 32196115]
- APOC2 (Apolipoprotein C-II) acts on [this gene product] [CellTalkDB, Reactome; PMID 32196115]
- APOC3 (Apolipoprotein C-III) inhibits [this gene product] [CellTalkDB, Reactome, Wang; PMID 27400128]
- ARPC5 (Actin-related protein 2/3 complex subunit 5) acts on [this gene product] [CellTalkDB, Reactome; PMID 32196115]
- AVP (Vasopressin-neurophysin 2-copeptin) acts on [this gene product] [CellTalkDB, Reactome; PMID 32196115]
- EGF (Pro-epidermal growth factor) acts on [this gene product] [CellTalkDB, Reactome; PMID 32196115]
- F8 (Coagulation factor VIII) acts on [this gene product] [CellTalkDB, EMBRACE, Fantom5, Ramilowski2015, STRING, connectomeDB2020, iTALK; PMID 15840700]
- HSPA8 (Heat shock cognate 71 kDa protein) acts on [this gene product] [CellTalkDB, Reactome; PMID 32196115]
- PF4V1 (Platelet factor 4 variant) acts on [this gene product] [EMBRACE, Ramilowski2015; PMID 1198621511986210]
- TF (Serotransferrin) acts on [this gene product] [CellTalkDB, Reactome; PMID 32196115]
- VCAN (Versican core protein) acts on [this gene product] [Cellinker; PMID 16045811]
- WNT5A (Protein Wnt-5a) acts on [this gene product] [CellTalkDB, Reactome; PMID 32196115]
- WNT7A (Protein Wnt-7a) acts on [this gene product] [CellTalkDB; PMID 32103204]
- Signalling regulators without a cited paper, each inhibits [this gene product]: ABCA1 [Wang]
- Signalling regulators without a cited paper, each activates [this gene product]: HSD11B1, IL1B, LIPC, OSM, SREBF1, SREBF2, TXLNG [Wang]
- Signalling regulators without a cited paper, each acts on [this gene product]: RPS27A, UBA52, UBB, UBC [Reactome]
- SREBF2 (Sterol regulatory element-binding protein 2) induces transcription of [this gene product] [ARACNe-GTEx, DoRothEA-A, ENCODE-proximal, ExTRI, GEREDB, JASPAR, NTNU.Curated, ReMap, SIGNOR, TFactS, TRRUST, DoRothEA confidence A; PMID 10455139, 11149418, 11234460, 12149270, 12177166, 15358760, 15486308, 16697011, 17448444, 18413311, 19808779, 20855588, 20936497, 21123766, 22153697, 22593575, 24770487]
- SP1 (Transcription factor Sp1) induces transcription of [this gene product] [DoRothEA-A, ExTRI, HTRI, HTRIdb, NTNU.Curated, ReMap, TFactS, TRRD, TRRUST, DoRothEA confidence A; PMID 10224053, 10841543, 10894816, 11250935, 11792717, 14568562, 14998783, 16303770, 16449644, 16647292, 24358207, 7597088, 7627719, 7836375, 9271397, 9610768]
- SREBF1 (Sterol regulatory element-binding protein 1) induces transcription of [this gene product] [ENCODE-proximal, ExTRI, JASPAR, NTNU.Curated, ReMap, TFactS, TRRUST, DoRothEA confidence A; PMID 10224053, 12180145, 14998783, 16153721, 22153697, 7597088, 8402897, 8636148, 9651391]
- CEBPB (CCAAT/enhancer-binding protein beta) induces transcription of [this gene product] [ExTRI, HTRI, HTRIdb, NTNU.Curated, DoRothEA confidence D; PMID 12235180, 12947119, 16563127, 19804198]
- EGR1 (Early growth response protein 1) induces transcription of [this gene product] [DoRothEA-A, ExTRI, HTRI, HTRIdb, NTNU.Curated, PAZAR, TRRUST, DoRothEA confidence A; PMID 12235180, 12947119, 16563127]
- PPARG (Peroxisome proliferator-activated receptor gamma) represses transcription of [this gene product] [ExTRI, GEREDB, NTNU.Curated, ReMap, DoRothEA confidence D; PMID 19594758, 19681867, 22593575]
- KLF13 (Krueppel-like factor 13) represses transcription of [this gene product] [ExTRI, NTNU.Curated, TRRUST, DoRothEA confidence D; PMID 16303770, 18056793]
- PPARA (Peroxisome proliferator-activated receptor alpha) induces transcription of [this gene product] [GEREDB, NTNU.Curated; PMID 18852694, 22593575]
- YY1 (Transcriptional repressor protein YY1) represses transcription of [this gene product] [DoRothEA-A, ExTRI, HTRI, HTRIdb, NTNU.Curated, ReMap, TFactS, TRRUST, DoRothEA confidence A; PMID 10224053, 10318878]
- ZBTB17 (Zinc finger and BTB domain-containing protein 17) induces transcription of [this gene product] [ExTRI, NTNU.Curated; PMID 11545736, 14704274]
- AR (Androgen receptor) regulates transcription of [this gene product] [HTRIdb; PMID 20610535]
- ATF3 (Cyclic AMP-dependent transcription factor ATF-3) represses transcription of [this gene product] [DoRothEA-A, ExTRI, HTRI, HTRIdb, ReMap, TRRUST, DoRothEA confidence A; PMID 21294679]
- BMAL1 (Basic helix-loop-helix ARNT-like protein 1) induces transcription of [this gene product] [ExTRI, NTNU.Curated; PMID 22913986]
- CEBPG (CCAAT/enhancer-binding protein gamma) induces transcription of [this gene product] [ExTRI, NTNU.Curated; PMID 10671569]
- CREB1 (Cyclic AMP-responsive element-binding protein 1) induces transcription of [this gene product] [ExTRI, NTNU.Curated, ReMap, DoRothEA confidence D; PMID 12235180]
- CREBBP (Histone lysine acetyltransferase CREBBP) induces transcription of [this gene product] [TFactS; PMID 9651391]
- ESR2 (Estrogen receptor beta) induces transcription of [this gene product] [ExTRI, NTNU.Curated; PMID 14568562]
- FOXP3 (Forkhead box protein P3) regulates transcription of [this gene product] [HTRIdb; PMID 20554955]
- HES1 (Transcription factor HES-1) induces transcription of [this gene product] [ExTRI, NTNU.Curated; PMID 22913986]
- HES6 (Transcription cofactor HES-6) induces transcription of [this gene product] [ExTRI, NTNU.Curated; PMID 22913986]
- HNF4A (Hepatocyte nuclear factor 4-alpha) induces transcription of [this gene product] [PAZAR, SIGNOR, TRRUST, DoRothEA confidence A; PMID 21123766]
- IKZF1 (DNA-binding protein Ikaros) induces transcription of [this gene product] [ExTRI, NTNU.Curated; PMID 18483254]
- KLF4 (Krueppel-like factor 4) represses transcription of [this gene product] [NTNU.Curated; PMID 18056793]
- KLF9 (Krueppel-like factor 9) represses transcription of [this gene product] [ExTRI, NTNU.Curated; PMID 18056793]
- NFYA (Nuclear transcription factor Y subunit alpha) induces transcription of [this gene product] [ExTRI, NTNU.Curated, ReMap, DoRothEA confidence D; PMID 7665553]
- PPARGC1A (Peroxisome proliferator-activated receptor gamma coactivator 1-alpha) represses transcription of [this gene product] [TFactS; PMID 19322023]
- RXRA (Retinoic acid receptor RXR-alpha) induces transcription of [this gene product] [ExTRI, NTNU.Curated, ReMap, DoRothEA confidence D; PMID 16920108]
- SP3 (Transcription factor Sp3) induces transcription of [this gene product] [ExTRI, NTNU.Curated; PMID 14998783]
- Transcription factors without a cited paper, each regulates transcription of [this gene product]: CEBPA [PAZAR, RegNetwork, TRED, DoRothEA confidence A]
- hsa-miR-17-5p targets the mRNA of [this gene product] [miRTarBase; PMID 23285084]
- hsa-miR-216a-3p targets the mRNA of [this gene product] [ncRDeathDB; PMID 24481443]
- hsa-miR-216a-5p targets the mRNA of [this gene product] [ncRDeathDB; PMID 24481443]
- hsa-miR-224* targets the mRNA of [this gene product] [miRTarBase; PMID 32528976]
- hsa-miR-27a targets the mRNA of [this gene product] [miRTarBase; PMID 24824429]
- hsa-miR-27b targets the mRNA of [this gene product] [miRTarBase; PMID 26520906]
- hsa-miR-520d-3p targets the mRNA of [this gene product] [miRTarBase; PMID 32528976]
- Binding partners, no direction known: APOH [DIP, HINT, IntAct; PMID 20223219]; DAB1 [ELM, HINT, HPRD, Lit-BM-17; PMID 9837937, 10827173, 10380922]; HSPA5 [BioGRID, HPRD; PMID 10906332, 16257961]; LDLRAP1 [HPRD, KEGG, Wang; PMID 12221107, 12746448]

Intercellular roles and location: adhesion, cell adhesion, cell surface, extracellular, intracellular, matrix adhesion, plasma membrane, plasma membrane transmembrane, receptor, transmembrane, transmembrane predicted
NetPath pathways: Epidermal growth factor receptor (EGFR)

Target: LDLR
Identifier: P01130
Protein name: Low-density lipoprotein receptor